Ozone (part 8 of 46)
Homo sapiens, Comparative Toxicogenomics Database, MeSH D010126

- [Acrolein co-treated with methacrylaldehyde co-treated with alpha-pinene co-treated with Ozone] results in increased oxidation of CHCHD6 mRNA (PMID 32699268)
- [Air Pollutants results in increased abundance of [Acrolein co-treated with methacrylaldehyde co-treated with alpha-pinene co-treated with Ozone]] which results in increased oxidation of CHCHD6 mRNA (PMID 32699268)
- [Volatile Organic Compounds co-treated with Ozone] results in increased oxidation of CHCHD6 mRNA (PMID 32699268)
- [Acrolein co-treated with methacrylaldehyde co-treated with alpha-pinene co-treated with Ozone] results in increased oxidation of CHCHD7 mRNA (PMID 32699268)
- [Air Pollutants results in increased abundance of [Acrolein co-treated with methacrylaldehyde co-treated with alpha-pinene co-treated with Ozone]] which results in increased oxidation of CHCHD7 mRNA (PMID 32699268)
- [Volatile Organic Compounds co-treated with Ozone] results in increased oxidation of CHCHD7 mRNA (PMID 32699268)
- [Acrolein co-treated with methacrylaldehyde co-treated with alpha-pinene co-treated with Ozone] results in increased oxidation of CHD2 mRNA (PMID 32699268)
- [Air Pollutants results in increased abundance of [Acrolein co-treated with methacrylaldehyde co-treated with alpha-pinene co-treated with Ozone]] which results in increased oxidation of CHD2 mRNA (PMID 32699268)
- [Air Pollutants results in increased abundance of Ozone] which affects the expression of CHD2 mRNA (PMID 35430440)
- [Volatile Organic Compounds co-treated with Ozone] results in increased oxidation of CHD2 mRNA (PMID 32699268)
- [Acrolein co-treated with methacrylaldehyde co-treated with alpha-pinene co-treated with Ozone] results in decreased expression of and results in increased oxidation of CHD3 mRNA (PMID 32699268)
- [Air Pollutants results in increased abundance of [Acrolein co-treated with methacrylaldehyde co-treated with alpha-pinene co-treated with Ozone]] which results in decreased expression of and results in increased oxidation of CHD3 mRNA (PMID 32699268)
- [Volatile Organic Compounds co-treated with Ozone] results in decreased expression of and results in increased oxidation of CHD3 mRNA (PMID 32699268)
- [Acrolein co-treated with methacrylaldehyde co-treated with alpha-pinene co-treated with Ozone] results in decreased expression of and results in increased oxidation of CHD4 mRNA (PMID 32699268)
- [Air Pollutants results in increased abundance of [Acrolein co-treated with methacrylaldehyde co-treated with alpha-pinene co-treated with Ozone]] which results in decreased expression of and results in increased oxidation of CHD4 mRNA (PMID 32699268)
- [Volatile Organic Compounds co-treated with Ozone] results in decreased expression of and results in increased oxidation of CHD4 mRNA (PMID 32699268)
- [Acrolein co-treated with methacrylaldehyde co-treated with alpha-pinene co-treated with Ozone] results in increased oxidation of CHD7 mRNA (PMID 32699268)
- [Air Pollutants results in increased abundance of [Acrolein co-treated with methacrylaldehyde co-treated with alpha-pinene co-treated with Ozone]] which results in increased oxidation of CHD7 mRNA (PMID 32699268)
- [Volatile Organic Compounds co-treated with Ozone] results in increased oxidation of CHD7 mRNA (PMID 32699268)
- [Acrolein co-treated with methacrylaldehyde co-treated with alpha-pinene co-treated with Ozone] affects the expression of and affects the oxidation of CHD8 mRNA (PMID 32699268)
- [Air Pollutants results in increased abundance of [Acrolein co-treated with methacrylaldehyde co-treated with alpha-pinene co-treated with Ozone]] which affects the expression of and affects the oxidation of CHD8 mRNA (PMID 32699268)
- [Volatile Organic Compounds co-treated with Ozone] affects the expression of and affects the oxidation of CHD8 mRNA (PMID 32699268)
- [Air Pollutants results in increased abundance of Ozone] which affects the expression of CHFR mRNA (PMID 35430440)
- [Acrolein co-treated with methacrylaldehyde co-treated with alpha-pinene co-treated with Ozone] results in increased expression of CHI3L1 mRNA (PMID 32699268)
- [Acrolein co-treated with methacrylaldehyde co-treated with Ozone] results in increased expression of CHI3L1 mRNA (PMID 32845096)
- [Air Pollutants results in increased abundance of [Acrolein co-treated with methacrylaldehyde co-treated with alpha-pinene co-treated with Ozone]] which results in increased expression of CHI3L1 mRNA (PMID 32699268)
- [Volatile Organic Compounds co-treated with Ozone] results in increased expression of CHI3L1 mRNA (PMID 32699268)
- [Air Pollutants results in increased abundance of Ozone] which affects the expression of CHIC2 mRNA (PMID 35430440)
- [Air Pollutants results in increased abundance of Ozone] which affects the expression of CHMP2B mRNA (PMID 35430440)
- [Acrolein co-treated with methacrylaldehyde co-treated with alpha-pinene co-treated with Ozone] results in increased oxidation of CHMP7 mRNA (PMID 32699268)
- [Acrolein co-treated with methacrylaldehyde co-treated with Ozone] results in increased oxidation of CHMP7 mRNA (PMID 32845096)
- [Air Pollutants results in increased abundance of [Acrolein co-treated with methacrylaldehyde co-treated with alpha-pinene co-treated with Ozone]] which results in increased oxidation of CHMP7 mRNA (PMID 32699268)
- [Volatile Organic Compounds co-treated with Ozone] results in increased oxidation of CHMP7 mRNA (PMID 32699268)
- [Acrolein co-treated with methacrylaldehyde co-treated with alpha-pinene co-treated with Ozone] results in increased oxidation of CHN1 mRNA (PMID 32699268)
- [Air Pollutants results in increased abundance of [Acrolein co-treated with methacrylaldehyde co-treated with alpha-pinene co-treated with Ozone]] which results in increased oxidation of CHN1 mRNA (PMID 32699268)
- [Volatile Organic Compounds co-treated with Ozone] results in increased oxidation of CHN1 mRNA (PMID 32699268)
- [Acrolein co-treated with methacrylaldehyde co-treated with alpha-pinene co-treated with Ozone] results in decreased expression of CHORDC1 mRNA (PMID 32699268)
- [Air Pollutants results in increased abundance of [Acrolein co-treated with methacrylaldehyde co-treated with alpha-pinene co-treated with Ozone]] which results in decreased expression of CHORDC1 mRNA (PMID 32699268)
- [Volatile Organic Compounds co-treated with Ozone] results in decreased expression of CHORDC1 mRNA (PMID 32699268)
- [Air Pollutants results in increased abundance of Ozone] which affects the expression of CHPF2 mRNA (PMID 35430440)
- [Air Pollutants results in increased abundance of Ozone] which affects the expression of CHRNA10 mRNA (PMID 35430440)
- [Air Pollutants results in increased abundance of Ozone] which affects the expression of CHRNE mRNA (PMID 35430440)
- [Air Pollutants results in increased abundance of Ozone] which results in increased expression of CHST15 mRNA (PMID 26035830)
- [Acrolein co-treated with methacrylaldehyde co-treated with alpha-pinene co-treated with Ozone] results in increased expression of CHTF18 mRNA (PMID 32699268)
- [Acrolein co-treated with methacrylaldehyde co-treated with Ozone] results in increased expression of CHTF18 mRNA (PMID 32845096)
- [Air Pollutants results in increased abundance of [Acrolein co-treated with methacrylaldehyde co-treated with alpha-pinene co-treated with Ozone]] which results in increased expression of CHTF18 mRNA (PMID 32699268)
- [Volatile Organic Compounds co-treated with Ozone] results in increased expression of CHTF18 mRNA (PMID 32699268)
- [Acrolein co-treated with methacrylaldehyde co-treated with alpha-pinene co-treated with Ozone] results in increased oxidation of CIAO3 mRNA (PMID 32699268)
- [Air Pollutants results in increased abundance of [Acrolein co-treated with methacrylaldehyde co-treated with alpha-pinene co-treated with Ozone]] which results in increased oxidation of CIAO3 mRNA (PMID 32699268)
- [Volatile Organic Compounds co-treated with Ozone] results in increased oxidation of CIAO3 mRNA (PMID 32699268)
- [Air Pollutants results in increased abundance of Ozone] which affects the expression of CIC mRNA (PMID 35430440)
- [[Ozone results in increased oxidation of dimethylselenide] which results in increased expression of DNM1P35 mRNA] which results in increased expression of CIMAP1C mRNA (PMID 33656867)
- [Air Pollutants results in increased abundance of Ozone] which affects the expression of CITED4 mRNA (PMID 35430440)
- [Acrolein co-treated with methacrylaldehyde co-treated with alpha-pinene co-treated with Ozone] results in increased expression of and results in increased oxidation of CIZ1 mRNA (PMID 32699268)
- [Air Pollutants results in increased abundance of [Acrolein co-treated with methacrylaldehyde co-treated with alpha-pinene co-treated with Ozone]] which results in increased expression of and results in increased oxidation of CIZ1 mRNA (PMID 32699268)
- [Volatile Organic Compounds co-treated with Ozone] results in increased expression of and results in increased oxidation of CIZ1 mRNA (PMID 32699268)
- [Acrolein co-treated with methacrylaldehyde co-treated with alpha-pinene co-treated with Ozone] results in increased oxidation of CKAP5 mRNA (PMID 32699268)
- [Air Pollutants results in increased abundance of [Acrolein co-treated with methacrylaldehyde co-treated with alpha-pinene co-treated with Ozone]] which results in increased oxidation of CKAP5 mRNA (PMID 32699268)
- [Volatile Organic Compounds co-treated with Ozone] results in increased oxidation of CKAP5 mRNA (PMID 32699268)
- [Acrolein co-treated with methacrylaldehyde co-treated with alpha-pinene co-treated with Ozone] results in increased oxidation of CLASP1 mRNA (PMID 32699268)
- [Air Pollutants results in increased abundance of [Acrolein co-treated with methacrylaldehyde co-treated with alpha-pinene co-treated with Ozone]] which results in increased oxidation of CLASP1 mRNA (PMID 32699268)
- [Volatile Organic Compounds co-treated with Ozone] results in increased oxidation of CLASP1 mRNA (PMID 32699268)
- [Acrolein co-treated with methacrylaldehyde co-treated with alpha-pinene co-treated with Ozone] results in increased expression of and results in increased oxidation of CLASRP mRNA (PMID 32699268)
- [Acrolein co-treated with methacrylaldehyde co-treated with Ozone] results in increased expression of CLASRP mRNA (PMID 32845096)
- [Air Pollutants results in increased abundance of [Acrolein co-treated with methacrylaldehyde co-treated with alpha-pinene co-treated with Ozone]] which results in increased expression of and results in increased oxidation of CLASRP mRNA (PMID 32699268)
- [Air Pollutants results in increased abundance of Ozone] which affects the expression of CLASRP mRNA (PMID 35430440)
- [Volatile Organic Compounds co-treated with Ozone] results in increased expression of and results in increased oxidation of CLASRP mRNA (PMID 32699268)
- [Air Pollutants results in increased abundance of Ozone] which affects the expression of CLC mRNA (PMID 35430440)
- [Air Pollutants results in increased abundance of Ozone] which affects the expression of CLCC1 mRNA (PMID 35430440)
- [Acrolein co-treated with methacrylaldehyde co-treated with alpha-pinene co-treated with Ozone] results in increased oxidation of CLCN3 mRNA (PMID 32699268)
- [Air Pollutants results in increased abundance of [Acrolein co-treated with methacrylaldehyde co-treated with alpha-pinene co-treated with Ozone]] which results in increased oxidation of CLCN3 mRNA (PMID 32699268)
- alpha-Tocopherol inhibits the reaction [Ozone results in increased expression of CLCN3 mRNA] (PMID 27886375)
- [Volatile Organic Compounds co-treated with Ozone] results in increased oxidation of CLCN3 mRNA (PMID 32699268)
- [Acrolein co-treated with methacrylaldehyde co-treated with alpha-pinene co-treated with Ozone] results in decreased expression of and results in increased oxidation of CLCN7 mRNA (PMID 32699268)
- [Acrolein co-treated with methacrylaldehyde co-treated with Ozone] results in increased expression of CLCN7 mRNA (PMID 32845096)
- [Air Pollutants results in increased abundance of [Acrolein co-treated with methacrylaldehyde co-treated with alpha-pinene co-treated with Ozone]] which results in decreased expression of and results in increased oxidation of CLCN7 mRNA (PMID 32699268)
- [Air Pollutants results in increased abundance of Ozone] which affects the expression of CLCN7 mRNA (PMID 35430440)
- [Volatile Organic Compounds co-treated with Ozone] results in decreased expression of and results in increased oxidation of CLCN7 mRNA (PMID 32699268)
- [Acrolein co-treated with methacrylaldehyde co-treated with alpha-pinene co-treated with Ozone] results in increased expression of CLDN11 mRNA (PMID 32699268)
- [Air Pollutants results in increased abundance of [Acrolein co-treated with methacrylaldehyde co-treated with alpha-pinene co-treated with Ozone]] which results in increased expression of CLDN11 mRNA (PMID 32699268)
- [Volatile Organic Compounds co-treated with Ozone] results in increased expression of CLDN11 mRNA (PMID 32699268)
- [Acrolein co-treated with methacrylaldehyde co-treated with alpha-pinene co-treated with Ozone] results in increased expression of CLDN12 mRNA (PMID 32699268)
- [Air Pollutants results in increased abundance of [Acrolein co-treated with methacrylaldehyde co-treated with alpha-pinene co-treated with Ozone]] which results in increased expression of CLDN12 mRNA (PMID 32699268)
- [Volatile Organic Compounds co-treated with Ozone] results in increased expression of CLDN12 mRNA (PMID 32699268)
- [Air Pollutants results in increased abundance of Ozone] which affects the expression of CLDN9 mRNA (PMID 35430440)
- [Acrolein co-treated with methacrylaldehyde co-treated with alpha-pinene co-treated with Ozone] results in decreased expression of and results in increased oxidation of CLDND1 mRNA (PMID 32699268)
- [Air Pollutants results in increased abundance of [Acrolein co-treated with methacrylaldehyde co-treated with alpha-pinene co-treated with Ozone]] which results in decreased expression of and results in increased oxidation of CLDND1 mRNA (PMID 32699268)
- [Volatile Organic Compounds co-treated with Ozone] results in decreased expression of and results in increased oxidation of CLDND1 mRNA (PMID 32699268)
- [Air Pollutants results in increased abundance of Ozone] which affects the expression of CLEC18A mRNA (PMID 35430440)
- [Air Pollutants results in increased abundance of Ozone] which affects the expression of CLEC18C mRNA (PMID 35430440)
- [Air Pollutants results in increased abundance of Ozone] which affects the expression of CLEC2B mRNA (PMID 35430440)
- [Air Pollutants results in increased abundance of Ozone] which affects the expression of CLINT1 mRNA (PMID 35430440)
- [Acrolein co-treated with methacrylaldehyde co-treated with alpha-pinene co-treated with Ozone] results in increased oxidation of CLIP1 mRNA (PMID 32699268)
- [Acrolein co-treated with methacrylaldehyde co-treated with Ozone] results in decreased expression of CLIP1 mRNA (PMID 32845096)
- [Air Pollutants results in increased abundance of [Acrolein co-treated with methacrylaldehyde co-treated with alpha-pinene co-treated with Ozone]] which results in increased oxidation of CLIP1 mRNA (PMID 32699268)
- [Volatile Organic Compounds co-treated with Ozone] results in increased oxidation of CLIP1 mRNA (PMID 32699268)
- [Acrolein co-treated with methacrylaldehyde co-treated with alpha-pinene co-treated with Ozone] results in increased oxidation of CLIP4 mRNA (PMID 32699268)
- [Air Pollutants results in increased abundance of [Acrolein co-treated with methacrylaldehyde co-treated with alpha-pinene co-treated with Ozone]] which results in increased oxidation of CLIP4 mRNA (PMID 32699268)
- [Volatile Organic Compounds co-treated with Ozone] results in increased oxidation of CLIP4 mRNA (PMID 32699268)
- [Acrolein co-treated with methacrylaldehyde co-treated with alpha-pinene co-treated with Ozone] results in decreased expression of and results in increased oxidation of CLK1 mRNA (PMID 32699268)
- [Air Pollutants results in increased abundance of [Acrolein co-treated with methacrylaldehyde co-treated with alpha-pinene co-treated with Ozone]] which results in decreased expression of and results in increased oxidation of CLK1 mRNA (PMID 32699268)
- [Air Pollutants results in increased abundance of Ozone] which affects the expression of CLK1 mRNA (PMID 35430440)
- [Volatile Organic Compounds co-treated with Ozone] results in decreased expression of and results in increased oxidation of CLK1 mRNA (PMID 32699268)
- [Acrolein co-treated with methacrylaldehyde co-treated with alpha-pinene co-treated with Ozone] results in increased oxidation of CLK4 mRNA (PMID 32699268)
- [Air Pollutants results in increased abundance of [Acrolein co-treated with methacrylaldehyde co-treated with alpha-pinene co-treated with Ozone]] which results in increased oxidation of CLK4 mRNA (PMID 32699268)
- [Volatile Organic Compounds co-treated with Ozone] results in increased oxidation of CLK4 mRNA (PMID 32699268)
- [Acrolein co-treated with methacrylaldehyde co-treated with alpha-pinene co-treated with Ozone] results in increased oxidation of CLMP mRNA (PMID 32699268)
- [Air Pollutants results in increased abundance of [Acrolein co-treated with methacrylaldehyde co-treated with alpha-pinene co-treated with Ozone]] which results in increased oxidation of CLMP mRNA (PMID 32699268)
- [Volatile Organic Compounds co-treated with Ozone] results in increased oxidation of CLMP mRNA (PMID 32699268)
- [Acrolein co-treated with methacrylaldehyde co-treated with alpha-pinene co-treated with Ozone] results in increased expression of and results in increased oxidation of CLN3 mRNA (PMID 32699268)
- [Air Pollutants results in increased abundance of [Acrolein co-treated with methacrylaldehyde co-treated with alpha-pinene co-treated with Ozone]] which results in increased expression of and results in increased oxidation of CLN3 mRNA (PMID 32699268)
- [Air Pollutants results in increased abundance of Ozone] which affects the expression of CLN3 mRNA (PMID 35430440)
- [Volatile Organic Compounds co-treated with Ozone] results in increased expression of and results in increased oxidation of CLN3 mRNA (PMID 32699268)
- [Air Pollutants results in increased abundance of Ozone] which affects the expression of CLN5 mRNA (PMID 35430440)
- [Acrolein co-treated with methacrylaldehyde co-treated with alpha-pinene co-treated with Ozone] results in increased expression of CLOCK mRNA (PMID 32699268)
- [Air Pollutants results in increased abundance of [Acrolein co-treated with methacrylaldehyde co-treated with alpha-pinene co-treated with Ozone]] which results in increased expression of CLOCK mRNA (PMID 32699268)
- [Volatile Organic Compounds co-treated with Ozone] results in increased expression of CLOCK mRNA (PMID 32699268)
- [Acrolein co-treated with methacrylaldehyde co-treated with alpha-pinene co-treated with Ozone] results in increased oxidation of CLPB mRNA (PMID 32699268)
- [Air Pollutants results in increased abundance of [Acrolein co-treated with methacrylaldehyde co-treated with alpha-pinene co-treated with Ozone]] which results in increased oxidation of CLPB mRNA (PMID 32699268)
- [Volatile Organic Compounds co-treated with Ozone] results in increased oxidation of CLPB mRNA (PMID 32699268)
- [Acrolein co-treated with methacrylaldehyde co-treated with alpha-pinene co-treated with Ozone] results in increased oxidation of CLPP mRNA (PMID 32699268)
- [Air Pollutants results in increased abundance of [Acrolein co-treated with methacrylaldehyde co-treated with alpha-pinene co-treated with Ozone]] which results in increased oxidation of CLPP mRNA (PMID 32699268)
- [Volatile Organic Compounds co-treated with Ozone] results in increased oxidation of CLPP mRNA (PMID 32699268)
- [Acrolein co-treated with methacrylaldehyde co-treated with alpha-pinene co-treated with Ozone] results in increased oxidation of CLPTM1 mRNA (PMID 32699268)
- [Air Pollutants results in increased abundance of [Acrolein co-treated with methacrylaldehyde co-treated with alpha-pinene co-treated with Ozone]] which results in increased oxidation of CLPTM1 mRNA (PMID 32699268)
- [Volatile Organic Compounds co-treated with Ozone] results in increased oxidation of CLPTM1 mRNA (PMID 32699268)
- [Acrolein co-treated with methacrylaldehyde co-treated with alpha-pinene co-treated with Ozone] results in decreased expression of CLTCL1 mRNA (PMID 32699268)
- [Air Pollutants results in increased abundance of [Acrolein co-treated with methacrylaldehyde co-treated with alpha-pinene co-treated with Ozone]] which results in decreased expression of CLTCL1 mRNA (PMID 32699268)
- [Volatile Organic Compounds co-treated with Ozone] results in decreased expression of CLTCL1 mRNA (PMID 32699268)
- [Acrolein co-treated with methacrylaldehyde co-treated with alpha-pinene co-treated with Ozone] results in decreased expression of CLUH mRNA (PMID 32699268)
- [Air Pollutants results in increased abundance of [Acrolein co-treated with methacrylaldehyde co-treated with alpha-pinene co-treated with Ozone]] which results in decreased expression of CLUH mRNA (PMID 32699268)
- [Volatile Organic Compounds co-treated with Ozone] results in decreased expression of CLUH mRNA (PMID 32699268)
- [Air Pollutants results in increased abundance of Ozone] which affects the expression of CMIP mRNA (PMID 35430440)
- [Air Pollutants results in increased abundance of Ozone] which affects the expression of CMKLR1 mRNA (PMID 35430440)
- [Air Pollutants results in increased abundance of Ozone] which affects the expression of CMTM2 mRNA (PMID 35430440)
- [Air Pollutants results in increased abundance of Ozone] which affects the expression of CMTM3 mRNA (PMID 35430440)
- [Air Pollutants results in increased abundance of Ozone] which affects the expression of CMTM6 mRNA (PMID 35430440)
- [Air Pollutants results in increased abundance of Ozone] which affects the expression of CNBP mRNA (PMID 35430440)
- [Air Pollutants results in increased abundance of Ozone] which affects the expression of CNIH1 mRNA (PMID 35430440)
- [Air Pollutants results in increased abundance of Ozone] which affects the expression of CNIH2 mRNA (PMID 35430440)
- [Air Pollutants results in increased abundance of Ozone] which affects the expression of CNNM3 mRNA (PMID 35430440)
- [Acrolein co-treated with methacrylaldehyde co-treated with Ozone] results in increased expression of CNOT3 mRNA (PMID 32845096)
- [Acrolein co-treated with methacrylaldehyde co-treated with alpha-pinene co-treated with Ozone] results in increased oxidation of CNOT8 mRNA (PMID 32699268)
- [Air Pollutants results in increased abundance of [Acrolein co-treated with methacrylaldehyde co-treated with alpha-pinene co-treated with Ozone]] which results in increased oxidation of CNOT8 mRNA (PMID 32699268)
- [Volatile Organic Compounds co-treated with Ozone] results in increased oxidation of CNOT8 mRNA (PMID 32699268)
- [Air Pollutants results in increased abundance of Ozone] which affects the expression of CNOT9 mRNA (PMID 35430440)
- [Acrolein co-treated with methacrylaldehyde co-treated with alpha-pinene co-treated with Ozone] results in increased oxidation of CNP mRNA (PMID 32699268)
- [Air Pollutants results in increased abundance of [Acrolein co-treated with methacrylaldehyde co-treated with alpha-pinene co-treated with Ozone]] which results in increased oxidation of CNP mRNA (PMID 32699268)
- [Volatile Organic Compounds co-treated with Ozone] results in increased oxidation of CNP mRNA (PMID 32699268)
- [Air Pollutants results in increased abundance of Ozone] which affects the expression of CNPY2 mRNA (PMID 35430440)
- [Air Pollutants results in increased abundance of Ozone] which affects the expression of CNR2 mRNA (PMID 35430440)
- [Acrolein co-treated with methacrylaldehyde co-treated with alpha-pinene co-treated with Ozone] results in increased oxidation of CNTNAP1 mRNA (PMID 32699268)
- [Air Pollutants results in increased abundance of [Acrolein co-treated with methacrylaldehyde co-treated with alpha-pinene co-treated with Ozone]] which results in increased oxidation of CNTNAP1 mRNA (PMID 32699268)
- [Volatile Organic Compounds co-treated with Ozone] results in increased oxidation of CNTNAP1 mRNA (PMID 32699268)
- [Acrolein co-treated with methacrylaldehyde co-treated with alpha-pinene co-treated with Ozone] results in increased expression of CNTRL mRNA (PMID 32699268)
- [Acrolein co-treated with methacrylaldehyde co-treated with Ozone] results in increased expression of CNTRL mRNA (PMID 32845096)
- [Air Pollutants results in increased abundance of [Acrolein co-treated with methacrylaldehyde co-treated with alpha-pinene co-treated with Ozone]] which results in increased expression of CNTRL mRNA (PMID 32699268)
- [Volatile Organic Compounds co-treated with Ozone] results in increased expression of CNTRL mRNA (PMID 32699268)
- [Air Pollutants results in increased abundance of Ozone] which affects the expression of COA4 mRNA (PMID 35430440)
- [Acrolein co-treated with methacrylaldehyde co-treated with alpha-pinene co-treated with Ozone] results in increased oxidation of COG2 mRNA (PMID 32699268)
- [Air Pollutants results in increased abundance of [Acrolein co-treated with methacrylaldehyde co-treated with alpha-pinene co-treated with Ozone]] which results in increased oxidation of COG2 mRNA (PMID 32699268)
- [Air Pollutants results in increased abundance of Ozone] which affects the expression of COG2 mRNA (PMID 35430440)
- [Volatile Organic Compounds co-treated with Ozone] results in increased oxidation of COG2 mRNA (PMID 32699268)
- [Acrolein co-treated with methacrylaldehyde co-treated with alpha-pinene co-treated with Ozone] results in decreased expression of COG4 mRNA (PMID 32699268)
- [Acrolein co-treated with methacrylaldehyde co-treated with Ozone] results in increased oxidation of COG4 mRNA (PMID 32845096)
- [Air Pollutants results in increased abundance of [Acrolein co-treated with methacrylaldehyde co-treated with alpha-pinene co-treated with Ozone]] which results in decreased expression of COG4 mRNA (PMID 32699268)
- [Volatile Organic Compounds co-treated with Ozone] results in decreased expression of COG4 mRNA (PMID 32699268)
- [Air Pollutants results in increased abundance of Ozone] which affects the expression of COIL mRNA (PMID 35430440)
- [Acrolein co-treated with methacrylaldehyde co-treated with alpha-pinene co-treated with Ozone] results in decreased expression of and results in increased oxidation of COL12A1 mRNA (PMID 32699268)
- [Air Pollutants results in increased abundance of [Acrolein co-treated with methacrylaldehyde co-treated with alpha-pinene co-treated with Ozone]] which results in decreased expression of and results in increased oxidation of COL12A1 mRNA (PMID 32699268)
- [Volatile Organic Compounds co-treated with Ozone] results in decreased expression of and results in increased oxidation of COL12A1 mRNA (PMID 32699268)
- [Acrolein co-treated with methacrylaldehyde co-treated with alpha-pinene co-treated with Ozone] results in decreased expression of and results in increased oxidation of COL17A1 mRNA (PMID 32699268)
- [Air Pollutants results in increased abundance of [Acrolein co-treated with methacrylaldehyde co-treated with alpha-pinene co-treated with Ozone]] which results in decreased expression of and results in increased oxidation of COL17A1 mRNA (PMID 32699268)
- [Volatile Organic Compounds co-treated with Ozone] results in decreased expression of and results in increased oxidation of COL17A1 mRNA (PMID 32699268)
- [Air Pollutants results in increased abundance of Ozone] which affects the expression of COL18A1 mRNA (PMID 35430440)
- [Acrolein co-treated with methacrylaldehyde co-treated with alpha-pinene co-treated with Ozone] results in increased expression of COL1A1 mRNA (PMID 32699268)
- [Acrolein co-treated with methacrylaldehyde co-treated with Ozone] results in increased expression of COL1A1 mRNA (PMID 32845096)
- [Air Pollutants results in increased abundance of [Acrolein co-treated with methacrylaldehyde co-treated with alpha-pinene co-treated with Ozone]] which results in increased expression of COL1A1 mRNA (PMID 32699268)
- [Volatile Organic Compounds co-treated with Ozone] results in increased expression of COL1A1 mRNA (PMID 32699268)
- [[Ozone results in increased oxidation of dimethylselenide] which results in decreased expression of COL4A2-AS2 mRNA] which results in decreased expression of COL4A2 mRNA (PMID 33656867)
- [Ozone results in increased oxidation of dimethylselenide] which results in decreased expression of COL4A2-AS2 mRNA (PMID 33656867)
- [Acrolein co-treated with methacrylaldehyde co-treated with Ozone] results in increased expression of COL4A5 mRNA (PMID 32845096)
- [Acrolein co-treated with methacrylaldehyde co-treated with alpha-pinene co-treated with Ozone] affects the expression of and affects the oxidation of COL4A6 mRNA (PMID 32699268)
- [Acrolein co-treated with methacrylaldehyde co-treated with Ozone] results in increased oxidation of COL4A6 mRNA (PMID 32845096)
- [Air Pollutants results in increased abundance of [Acrolein co-treated with methacrylaldehyde co-treated with alpha-pinene co-treated with Ozone]] which affects the expression of and affects the oxidation of COL4A6 mRNA (PMID 32699268)
- [Volatile Organic Compounds co-treated with Ozone] affects the expression of and affects the oxidation of COL4A6 mRNA (PMID 32699268)
- [Acrolein co-treated with methacrylaldehyde co-treated with alpha-pinene co-treated with Ozone] results in decreased expression of COL5A2 mRNA (PMID 32699268)
- [Air Pollutants results in increased abundance of [Acrolein co-treated with methacrylaldehyde co-treated with alpha-pinene co-treated with Ozone]] which results in decreased expression of COL5A2 mRNA (PMID 32699268)
